iAM_Pf480: N-Glycan biosynthesis
Organism: Plasmodium falciparum 3D7
1 reaction and 1 gene.
The model file names no subsystems; reactions are grouped by the subsystem or pathway that their identifiers have in BiGG, VMH, KEGG or MetaCyc, so a group may be only a fragment of its pathway.

reaction | equation | compartment | EC | gene rule | PMID
FT: Trans,trans,cis-geranylgeranyl diphosphate synthase | Farnesyl diphosphate + Isopentenyl diphosphate -> Diphosphate + Trans,trans,cis-Geranylgeranyl diphosphate | cytosol | 2.5.1.- | FTB [PF3D7_1147500] | -